Possible Homo sapiens genes, matched automatically to the figure's text: AN, TLR4, CXCL12, CX3CL1, MT-CO2, PGD, NGF, TRAK1

Paper: PMC8036789
Pathway figure: Flavonoids Alleviate Peripheral Neuropathy Induced by Anticancer Drugs
